OptFlux repository model iCY1106: Glycan biosynthesis and metabolism
Organism: an organism that the file does not name
1 reaction and 2 genes.

- 2 H+ + H2O + Dolichyl diphosphate -> orthophosphate + Dolichyl phosphate in the cytoplasm. dolichyldiphosphatase (EC 3.6.1.43), encoded by (MA-120-351) or (MA-323-133).